Pathway figure: Proposed and previously established muconic acid biosynthetic pathways
Paper: A Novel Muconic Acid Biosynthesis Approach by Shunting Tryptophan Biosynthesis via Anthranilate. Xinxiao Sun, et al. Appl Environ Microbiol. 2013 Jul;79(13):4024-4030. PMC3697559, Fig 1
Candidate Homo sapiens genes, from OCR of the figure and alias matching: PDC, ADO, PAEP, AKR1C1, CDON

Caption: Proposed and previously established muconic acid biosynthetic pathways. (A) Previously established pathway. (B) Pathway proposed in this study. (C) Glutamine regeneration step. Glu, glucose; Gly, glycerol; PYR, pyruvate; F6P, fructose 6-phosphate; G3P, glycerol 3-phosphate; PEP, phosphoenolpyruvate; E4P, erythrose 4-phosphate; DAHP, 3-deoxy-d-arabino-heptulosonate 7-phophate; DHQ, 3-dehydroquinate; DDH, 3-dehydroshikimate dehydratase; PDC, protocatechuate decarboxylase; CDO, catechol 1,2-dioxygenase; ADO, anthranilate 1,2-dioxygenase. ppsA encodes phosphoenolpyruvate synthase; tktA encodes transketolase; aroG encodes DAHP synthase; aroB encodes DHQ synthase; aroE encodes shikimate dehydrogenases; aroL encodes shikimate kinase; trpEG encodes anthranilate synthase; glnA encodes glutamine synthase.
